Complex: Gata1-Fog1-MeCP1 complex
Organism: Mus musculus
Source: CORUM 5.0

Subunits:
- Chd4
- Gata1
- Gatad2b
- Hdac1
- Hdac2
- Mbd2
- Mbd3
- Mta1
- Mta2
- Mta3
- Rbbp4
- Rbbp7
- Zfpm1